di-trans, poly-cis-polyprenol (C80) (cpd22784) in ModelSEED biochemistry

formula C80H130O, charge 0, mass 1106.0

Synonyms: di-trans, poly-cis-polyprenol (C35); Ditrans-polycis-polyprenols; a di-trans, poly-cis-polyprenol

MetaCyc CPD-10713, CPD-19965, Ditrans-polycis-polyprenols

Formed in:
- H2O + di-trans, poly-cis-polyprenyl diphosphate (C80) <=> PPi + di-trans, poly-cis-polyprenol (C80) (rxn25953)
Consumed in:
- NADPH + H+ + di-trans, poly-cis-polyprenol (C80) <=> NADP + DOLICHOL (rxn25954, EC 1.3.1.94)